MIR550B1 (Homo sapiens): relations recorded in Comparative Toxicogenomics Database

MIR550B1 is affected by Lactic Acid [PMID 30851411].